Published model iCB925: Nucleotide Salvage Pathway
Organism: an organism that the file does not name
76 reactions and 54 genes.
The model file names no subsystems; reactions are grouped by the subsystem or pathway that their identifiers have in BiGG, VMH, KEGG or MetaCyc, so a group may be only a fragment of its pathway.

- amp + atp -> 2 adp in the cytoplasm. Adenylate kinase (EC 2.7.4.3), encoded by Cbei_0172.
- atp -> camp + ppi in the cytoplasm. Adenylate cyclase (EC 4.6.1.1), encoded by Cbei_4540.
- adprib + h2o -> amp + 2 h + r5p in the cytoplasm. ADPribose diphosphatase (EC 3.6.1.13), encoded by Cbei_2546.
- amp + ppi <-> ade + prpp in the cytoplasm. Adenine phosphoribosyltransferase (EC 2.4.2.7, 2.4.2.8), encoded by Cbei_1539 or Cbei_4228.
- ade + h2o + h -> hxan + nh4 in the cytoplasm. Adenine deaminase (EC 3.5.4.2), encoded by Cbei_1277 or Cbei_1975.
- h2o + hxan + nad -> h + nadh + xan in the cytoplasm. Hypoxanthine dehydrogenase (EC 1.17.1.4), encoded by Cbei_1984.
- pi + xtsn <-> r1p + xan in the cytoplasm. Purine-nucleoside phosphorylase (Xanthosine) (EC 2.4.2.-, 2.4.2.1), encoded by Cbei_3125 or Cbei_4142.
- adn + pi <-> ade + r1p in the cytoplasm. Purine-nucleoside phosphorylase (Adenosine) (EC 2.4.2.1), encoded by Cbei_3125 or Cbei_4142.
- dad-2 + pi <-> 2dr1p + ade in the cytoplasm. Purine-nucleoside phosphorylase (Deoxyadenosine) (EC 2.4.2.1), encoded by Cbei_3125 or Cbei_4142.
- dgsn + pi <-> 2dr1p + gua in the cytoplasm. Purine-nucleoside phosphorylase (Deoxyguanosine) (EC 2.4.2.1, 2.4.2.4), encoded by Cbei_3125 or Cbei_4143.
- din + pi <-> 2dr1p + hxan in the cytoplasm. Purine-nucleoside phosphorylase (Deoxyinosine) (EC 2.4.2.1, 2.4.2.4), encoded by Cbei_3125 or Cbei_4144.
- hxan + prpp -> imp + ppi in the cytoplasm. Hypoxanthine phosphoribosyltransferase (Hypoxanthine) (EC 2.4.2.8), encoded by Cbei_0099 or Cbei_4228.
- h2o + imp -> ins + pi in the cytoplasm. 5'-nucleotidase (IMP) (EC 3.1.3.5, 3.1.3.99), encoded by Cbei_1007 or Cbei_0636.
- ins + pi <-> hxan + r1p in the cytoplasm. Purine-nucleoside phosphorylase (Inosine) (EC 2.4.2.1, 2.4.2.15), encoded by Cbei_3125 or Cbei_4142.
- gsn + pi <-> gua + r1p in the cytoplasm. Purine-nucleoside phosphorylase (Guanosine) (EC 2.4.2.1, 2.4.2.15), encoded by Cbei_3125 or Cbei_4142.
- gua + h2o + h -> nh4 + xan in the cytoplasm. Guanine deaminase (EC 3.5.4.3), encoded by Cbei_1972.
- h2o + nad + xan -> h + nadh + urate in the cytoplasm. Xanthine dehydrogenase (EC 1.17.1.4), encoded by Cbei_1984.
- ppi + xmp <-> prpp + xan in the cytoplasm. Xanthine phosphoribosyltransferase (EC 2.4.2.22, 2.4.2.8), encoded by Cbei_0099 or Cbei_4228.
- gmp + ppi <-> gua + prpp in the cytoplasm. Guanine phosphoribosyltransferase (EC 2.4.2.22, 2.4.2.7, 2.4.2.8), encoded by Cbei_0099 or Cbei_4228.
- prpp + ura -> ppi + ump in the cytoplasm. Uracil phosphoribosyltransferase (EC 2.4.2.9), encoded by Cbei_0408 or Cbei_1596.
- h2o + ump -> pi + uri in the cytoplasm. 5'-nucleotidase (UMP) (EC 3.1.3.5), encoded by Cbei_1007 or Cbei_0635.
- atp + uri -> adp + h + ump in the cytoplasm. Uridine kinase  ATPUridine (EC 2.7.1.213, 2.7.1.48), encoded by Cbei_2856 or Cbei_4512 or Cbei_1559.
- atp + ump <-> adp + udp in the cytoplasm. UMP kinase (EC 2.7.4.14, 2.7.4.22, 2.7.4.4), encoded by Cbei_2764 or Cbei_4066 or Cbei_2544.
- gtp + uri -> gdp + h + ump in the cytoplasm. Uridine kinase (GTP:Uridine) (EC 2.7.1.48), encoded by Cbei_2856 or Cbei_4512 or Cbei_1560.
- atp + cmp -> adp + cdp in the cytoplasm. Cytidylate kinase (CMP) (EC 2.7.4.14, 2.7.4.25), encoded by Cbei_2544 or Cbei_2764 or Cbei_4066.
- atp + cdp <-> adp + ctp in the cytoplasm. Nucleoside-diphosphate kinase (ATP:CDP) (EC 2.7.4.6), encoded by Cbei_4232.
- ctp + trdrd -> dctp + h2o + trdox in the cytoplasm. Ribonucleoside triphosphate reductase  CTP (EC 1.17.4.2), encoded by Cbei_0068.
- dctp + h2o + h -> dutp + nh4 in the cytoplasm. DCTP deaminase (EC 3.5.4.13), encoded by Cbei_4595.
- dutp + h2o -> dump + h + ppi in the cytoplasm. DUTP diphosphatase (EC 3.6.1.-, 3.6.1.23, 3.6.1.9), encoded by Cbei_0656.
- dump + h2o -> duri + pi in the cytoplasm. 5'-nucleotidase (dUMP) (EC 3.1.3.5, 3.1.3.89), encoded by Cbei_0402 or Cbei_2809.
- atp + duri -> adp + dump + h in the cytoplasm. Deoxyuridine kinase (ATP:Deoxyuridine) (EC 2.7.1.145, 2.7.1.21), encoded by Cbei_0402 or Cbei_2809.
- dump + mlthf -> dhf + dtmp in the cytoplasm. Thymidylate synthase (EC 2.1.1.45), encoded by Cbei_4952.
- atp + dtmp <-> adp + dtdp in the cytoplasm. DTMP kinase (EC 2.7.4.12, 2.7.4.13, 2.7.4.9), encoded by Cbei_0113 or Cbei_1515.
- atp + dtdp <-> adp + dttp in the cytoplasm. Nucleoside-diphosphate kinase (ATP:dTDP) (EC 2.7.4.6), encoded by Cbei_4232.
- dtmp + h2o -> pi + thymd in the cytoplasm. 5'-nucleotidase (dTMP) (EC 3.1.3.35, 3.1.3.5, 3.1.3.89), encoded by Cbei_1007 or Cbei_0638.
- atp + thymd -> adp + dtmp + h in the cytoplasm. Thymidine kinase (ATP:thymidine) (EC 2.7.1.145, 2.7.1.21), encoded by Cbei_0402 or Cbei_2809.
- duri + pi -> 2dr1p + ura in the cytoplasm. Deoxyuridine phosphorylase (EC 2.4.2.1, 2.4.2.2, 2.4.2.3), encoded by Cbei_3125 or Cbei_4142.
- atp + dudp <-> adp + dutp in the cytoplasm. Nucleoside-diphosphate kinase (ATP:dUDP) (EC 2.7.4.6), encoded by Cbei_4232.
- atp + dcdp <-> adp + dctp in the cytoplasm. Nucleoside-diphosphate kinase (ATP:dCDP) (EC 2.7.4.6), encoded by Cbei_4232.
- dctp + h2o -> dcmp + h + ppi in the cytoplasm. Nucleoside triphosphate pyrophosphorylase (dctp) (EC 3.6.1.12, 3.6.1.65, 3.6.1.9), encoded by Cbei_0090 or Cbei_2775.
- atp + dcmp -> adp + dcdp in the cytoplasm. Cytidylate kinase (dCMP) (EC 2.7.4.13, 2.7.4.14, 2.7.4.25), encoded by Cbei_2544 or Cbei_2764 or Cbei_4067.
- dcmp + h2o -> dcyt + pi in the cytoplasm. 5'-nucleotidase (dCMP) (EC 3.1.3.5, 3.1.3.89), encoded by Cbei_1007 or Cbei_0636.
- dcyt + h2o + h -> duri + nh4 in the cytoplasm. Deoxycytidine deaminase (EC 3.5.4.5), encoded by Cbei_3128 or Cbei_3434.
- ctp + fldrd -> dctp + fldox + h2o in the cytoplasm. Ribonucleoside-triphosphate reductase (CTP) (flavodoxin), encoded by Cbei_0068.
- cdp + trdrd -> dcdp + h2o + trdox in the cytoplasm. Ribonucleoside-diphosphate reductase (CDP) (EC 1.17.4.1), encoded by Cbei_0194 or Cbei_0197.
- atp + damp <-> adp + dadp in the cytoplasm. Deoxyadenylate kinase (EC 2.7.4.11, 2.7.4.13, 2.7.4.3), encoded by Cbei_0172.
- atp + dadp <-> adp + datp in the cytoplasm. Nucleoside-diphosphate kinase (ATP:dADP) (EC 2.7.4.6), encoded by Cbei_4232.
- dadp + h + pep -> datp + pyr in the cytoplasm. Pyruvate kinase(2) (EC 2.7.1.40), encoded by Cbei_1412 or Cbei_4851.
- atp + dgmp <-> adp + dgdp in the cytoplasm. Deoxyguanylate kinase (dGMP:ATP) (EC 2.7.4.12, 2.7.4.13, 2.7.4.8), encoded by Cbei_1141.
- atp + dgdp <-> adp + dgtp in the cytoplasm. Nucleoside-diphosphate kinase (ATP:dGDP) (EC 2.7.4.6), encoded by Cbei_4232.
- dgtp + h2o -> dgsn + pppi in the cytoplasm. Nucleoside triphosphate tripolyhydrolase (EC 3.1.5.1), encoded by Cbei_0851.
- dgmp + h2o <-> dgsn + pi in the cytoplasm. 5'-nucleotidase (dGMP) (EC 3.1.3.5, 3.1.3.89), encoded by Cbei_1007 or Cbei_0640.
- dgdp + h + pep -> dgtp + pyr in the cytoplasm. Pyruvate kinase(3) (EC 2.7.1.40), encoded by Cbei_1412 or Cbei_4851.
- atp + gmp <-> adp + gdp in the cytoplasm. Guanylate kinase (GMP:ATP) (EC 2.7.4.8), encoded by Cbei_1141.
- gtp -> 35cgmp + ppi in the cytoplasm. Guanylate cyclase (EC 4.6.1.1, 4.6.1.2), encoded by Cbei_4540.
- atp + gdp <-> adp + gtp in the cytoplasm. Nucleoside-diphosphate kinase (ATP:GDP) (EC 2.7.4.6), encoded by Cbei_4232.
- atp + udp <-> adp + utp in the cytoplasm. Nucleoside-diphosphate kinase (ATP:UDP) (EC 2.7.4.6), encoded by Cbei_4232.
- trdrd + utp -> dutp + h2o + trdox in the cytoplasm. Ribonucleoside triphosphate reductase  UTP (EC 1.17.4.2), encoded by Cbei_0068.
- fldrd + utp -> dutp + fldox + h2o in the cytoplasm. Ribonucleoside-triphosphate reductase (UTP) (flavodoxin), encoded by Cbei_0068.
- h2o + xmp -> pi + xtsn in the cytoplasm. 5'-nucleotidase (XMP) (EC 3.1.3.5), encoded by Cbei_1007 or Cbei_0635.
- cmp + h2o -> cytd + pi in the cytoplasm. 5'-nucleotidase (CMP) (EC 3.1.3.5, 3.1.3.91), encoded by Cbei_1007 or Cbei_0637.
- cytd + h2o + h -> nh4 + uri in the cytoplasm. Cytidine deaminase (EC 3.5.4.5), encoded by Cbei_3128 or Cbei_3434.
- atp + cytd -> adp + cmp + h in the cytoplasm. ATP:cytidine 5'-phosphotransferase (EC 2.7.1.213, 2.7.1.48), encoded by Cbei_2856 or Cbei_4512.
- cytd + gtp -> cmp + gdp + h in the cytoplasm. Cytidine kinase (GTP) (EC 2.7.1.213, 2.7.1.48), encoded by Cbei_2856 or Cbei_4512.
- damp + h2o <-> dad-2 + pi in the cytoplasm. 5'-nucleotidase (dAMP) (EC 3.1.3.5, 3.1.3.89), encoded by Cbei_1007 or Cbei_0639.
- amp + h2o -> adn + pi in the cytoplasm. 5'-nucleotidase (AMP) (EC 3.1.3.5), encoded by Cbei_1007 or Cbei_0637.
- adn + h2o + h -> ins + nh4 in the cytoplasm. Adenosine deaminase (EC 3.5.4.4), encoded by Cbei_0513.
- gmp + h2o -> gsn + pi in the cytoplasm. 5'-nucleotidase (GMP) (EC 3.1.3.5), encoded by Cbei_1007 or Cbei_0638.
- gtp + h2o -> gdp + h + pi in the cytoplasm. Nucleoside-triphosphatase (GTP) (EC 3.6.1.15, 3.6.1.5, 3.6.5.1), encoded by Cbei_1152.
- adp + trdrd -> dadp + h2o + trdox in the cytoplasm. Ribonucleoside-diphosphate reductase (ADP) (EC 1.17.4.1), encoded by Cbei_0194 or Cbei_0195.
- gdp + trdrd -> dgdp + h2o + trdox in the cytoplasm. Ribonucleoside-diphosphate reductase (GDP) (EC 1.17.4.1), encoded by Cbei_0194 or Cbei_0196.
- trdrd + udp -> dudp + h2o + trdox in the cytoplasm. Ribonucleoside-diphosphate reductase (UDP) (EC 1.17.4.1), encoded by Cbei_0194 or Cbei_0195.
- atp + trdrd -> datp + h2o + trdox in the cytoplasm. Ribonucleoside triphosphate reductase  ATP (EC 1.17.4.2), encoded by Cbei_0068.
- atp + fldrd -> datp + fldox + h2o in the cytoplasm. Ribonucleoside-triphosphate reductase (ATP) (flavodoxin), encoded by Cbei_0068.
- gtp + trdrd -> dgtp + h2o + trdox in the cytoplasm. Ribonucleoside triphosphate reductase  GTP (EC 1.17.4.2), encoded by Cbei_0068.
- fldrd + gtp -> dgtp + fldox + h2o in the cytoplasm. Ribonucleoside-triphosphate reductase (GTP) (flavodoxin), encoded by Cbei_0068.